MNXR164350: reaction in the MetaNetX namespace

Reaction: an L-alanyl-[L-alanyl-carrier protein] + H(+) + AMP = a holo-[L-alanyl-carrier protein] + L-alanyl-5'-AMP
Mass and charge balanced.

The same reaction in each source database:
- MetaCyc RXN-19478: (L-alanyl)adenylate + a holo-[L-alanyl-carrier protein] => an L-alanyl-[L-alanyl-carrier protein] + AMP + H+
